usp39 (ZFIN:ZDB-GENE-030131-966)
GO-CAM causal activity model. Organism: Danio rerio.

Annotated activities:
- usp39 acts causally upstream of or within adenohypophysis morphogenesis [mutant phenotype: PMID 21249182]
- usp39 acts causally upstream of or within cranial skeletal system development [mutant phenotype: PMID 28450118]
- usp39 acts causally upstream of or within regulation of RNA splicing [mutant phenotype: PMID 21249182]